Superoxide dismutase [Cu-Zn] (sodC, b1646, UniProt P0AGD1); also called Bacteriocuprein

Organism: Escherichia coli K-12 MG1655
EC: 1.15.1.1
Location: Periplasm
General function: Involved in superoxide metabolic process
Specific function: Destroys radicals which are normally produced within the cells and which are toxic to biological systems

Metabolites
Hydrogen ion; Hydrogen peroxide; Oxygen; superoxide; Superoxide anion

Gene Ontology
Function: binding; cation binding; ion binding; metal ion binding
Process: cellular metabolic process; metabolic process; oxidation reduction; oxygen and reactive oxygen species metabolic process; superoxide metabolic process

References
PMID 9003353, PMID 7589534, PMID 7929223, PMID 7786035, PMID 9278503, PMID 16738553, PMID 8626323, PMID 9405149